Protein: CTBP1 (C-terminal binding protein 1)
Organism: Homo sapiens
Source: PhosphoSitePlus regulatory sites
Protein type: Cell cycle regulation; EC 1.1.1.-; Nuclear receptor co-regulator; Oxidoreductase; Transcription, coactivator/corepressor
UniProt: Q13363

Modified sites with a known effect (6):
- S100 phosphorylation: RIIVRIGsGFDNIDI | domain 2-Hacid_dh | function: molecular association, regulation | protein binding: SF1 (induced) | PMID 18184656
- T144 phosphorylation: LNLYRRAtWLHQALR | domain 2-Hacid_dh; 2-Hacid_dh_C | function: molecular association, regulation; protein conformation | process: transcription, induced | protein binding: CTBP2 (induced); GCN5 (disrupted) | PMID 18184656
- S147 phosphorylation: REGTRVQsVEQIREV | domain 2-Hacid_dh; 2-Hacid_dh_C | function: intracellular localization | process: endocytosis, induced | note: facilitates infectious entry of Ad3 (virus), cytoplasmic localization | PMID 18323776
- S158 phosphorylation: REGTRVQsVEQIREV | domain 2-Hacid_dh; 2-Hacid_dh_C | function: protein degradation; molecular association, regulation; ubiquitination; intracellular localization; enzymatic activity, inhibited | process: transcription, induced; transcription, altered | protein binding: STF-1 (disrupted) | note: attenuates the repressive function of CtBP1 on Bax promoter | PMID 12872159; 18184656; 23291169
- S422 phosphorylation: AHPPHAPsPGQTVKP | function: protein degradation | process: apoptosis, induced | note: in H1299 cells lacking p53 | PMID 14567915; 15708980; 16984892
- K428 sumoylation: PSPGQTVkPEADRDH | function: molecular association, regulation; intracellular localization | process: transcription, inhibited | protein binding: nNOS (disrupted) | PMID 12769861
